MNXR114070: reaction in the MetaNetX namespace

Reaction: Carbapenem biosynthesis intermediate 3 (MNXM147444) = Carbapenem biosynthesis intermediate 4 (MNXM148116)
Not balanced or not checked.
Compounds:
- Carbapenem biosynthesis intermediate 3 (MNXM147444; chebi:176936), C10H14N2O3S, charge 0, SMILES C=C1C(=O)N2C1CC(SCCN)C2C(=O)O
- Carbapenem biosynthesis intermediate 4 (MNXM148116; chebi:182768), C11H16N2O3S, charge 0, SMILES C/C=C1\C(=O)N2C1CC(SCCN)C2C(=O)O

The same reaction in each source database:
- KEGG R10754: C20822 <=> C20823
